Regulatory pathways governing PD-L1 via phosphorylation and ubiquitination
Emerging therapeutic frontiers in cancer: insights into posttranslational modifications of PD-1/PD-L1 and regulatory pathways. Rong Wang, et al. Exp Hematol Oncol. 2024;13(NA). PMC11040904, F2

Regulatory pathways governing PD-L1 via phosphorylation and ubiquitination. a In combination with JAK1, GSK3β, AMPK, EGF, STT3A, and IL-6 collaboratively facilitate serine/threonine phosphorylation of PD-L1, leading to subsequent ubiquitination. b β-TrCP, C-Cbl, Cbl-b, and DHA contribute to the increase in PD-L1 ubiquitination. Conversely, IFIT1 impedes PD-L1 ubiquitination. CDK4/6 enhances PD-L1 ubiquitination via SPOP. The E3 ubiquitin ligase HUWE1, in conjunction with PD-L1, facilitates PD-L1 ubiquitination. STUB1 stimulates PD-L1 ubiquitination, leading to subsequent degradation, while CMTM6/4 impedes the binding of PD-L1 to STUB1, thereby downregulating PD-L1 ubiquitination. Casp8 promotes PD-L1 ubiquitination by upregulating TNFAIP3. USP2 modulates the stability of VPRBP and facilitates PD-L1 ubiquitination. MIB2 catalyzes PD-L1 ubiquitination, mediating the trafficking of PD-L1 from the trans-Golgi network to the membrane through RAB8. Circular RNA-0000512 promotes PD-L1 ubiquitination by suppressing CMTM6 expression, while circular RNA-0067842 inhibits PD-L1 ubiquitination by upregulating CMTM6. The black arrows indicate positive regulation, and the red arrows indicate negative regulation

Possible Homo sapiens genes, matched automatically to the figure's text: LRRK2, JAK1, MIB2, EGF, STT3A, APC, CASP8, TNFAIP3, RNF125, IFIT1, SPOP, CDK4, CDK6, USP2, TMUB1, HUWE1, CMTM6, STUB1, CMTM4
